# PHYHIP
Organism: Homo sapiens
Modification: phosphorylation
Protein name: Phytanoyl-CoA hydroxylase-interacting protein

Substrates and sites (the sources may list a subunit or partner of the modifying enzyme):
1. STAT3: Ser727 [KEA; PMID 12763138]